Ortholog: synaptic vesicle membrane protein VAT-1
KEGG ortholog K23167
Symbol: VAT1
EC: 1.6.5.5

Functional classification
  KEGG Orthology (KO) > Brite Hierarchies > Protein families: genetic information processing > Mitochondrial biogenesis
  Mitochondrial biogenesis > Mitochondrial quality control factors > Mitochondrial dynamics > Fission and Fusion factors

Genes in model organisms
  Homo sapiens (human): VAT1
  Mus musculus (house mouse): Vat1
  Rattus norvegicus (rat): Vat1, Vat1l
  Danio rerio (zebrafish): vat1

References
  Eura Y et al. Identification of a novel protein that regulates mitochondrial fusion by modulating mitofusin (Mfn) protein function. J Cell Sci 119:4913-25 (2006) doi:10.1242/jcs.03253
